# Olaratumab (USAN/INN)
KEGG drug D09939
Also called: Olaratumab (genetical recombination) (JAN); Lartruvo (TN)

Properties
Formula: C6554H10076N1736O2048S40
Exact mass: 147148.6495
Mol weight: 147239.20
Type: Peptide Monoclonal antibody
Sequence: (Heavy chain) QLQLQESGPG LVKPSETLSL TCTVSGGSIN SSSYYWGWLR QSPGKGLEWI GSFFYTGSTY YNPSLRSRLT ISVDTSKNQF SLMLSSVTAA DTAVYYCARQ STYYYGSGNY YGWFDRWDQG TLVTVSSAST KGPSVFPLAP SSKSTSGGTA ALGCLVKDYF PEPVTVSWNS GALTSGVHTF PAVLQSSGLY SLSSVVTVPS SSLGTQTYIC NVNHKPSNTK VDKRVEPKSC DKTHTCPPCP APELLGGPSV FLFPPKPKDT LMISRTPEVT CVVVDVSHED PEVKFNWYVD GVEVHNAKTK PREEQYNSTY RVVSVLTVLH QDWLNGKEYK CKVSNKALPA PIEKTISKAK GQPREPQVYT LPPSREEMTK NQVSLTCLVK GFYPSDIAVE WESNGQPENN YKTTPPVLDS DGSFFLYSKL TVDKSRWQQG NVFSCSVMHE ALHNHYTQKS LSLSPGK (Light chain) EIVLTQSPAT LSLSPGERAT LSCRASQSVS SYLAWYQQKP GQAPRLLIYD ASNRATGIPA RFSGSGSGTD FTLTISSLEP EDFAVYYCQQ RSNWPPAFGQ GTKVEIKRTV AAPSVFIFPP SDEQLKSGTA SVVCLLNNFY PREAKVQWKV DNALQSGNSQ ESVTEQDSKD STYSLSSTLT LSKADYEKHK VYACEVTHQG LSSPVTKSFN RGEC (Disulfide bridge: H22-H97, H154-H210, H271-H331, H377-H435, H236-H'236, H239-H'239, L23-L88, L134-L194, H230-L214)

Efficacy
Antineoplastic, Anti-platelet-derived growth factor (PDGF) receptor alpha antibody

Diseases
Soft tissue sarcoma

Targets
PDGFRA

Pathways of the targets
MAPK signaling pathway (hsa04010)
Pathways in cancer (hsa05200)

Classification
Anatomical Therapeutic Chemical (ATC) classification > L ANTINEOPLASTIC AND IMMUNOMODULATING AGENTS > L01 ANTINEOPLASTIC AGENTS > L01F MONOCLONAL ANTIBODIES AND ANTIBODY DRUG CONJUGATES > L01FX Other monoclonal antibodies and antibody drug conjugates > L01FX10 Olaratumab
USP drug classification > Antineoplastics > Monoclonal Antibody/Antibody-Drug Conjugate > Anti-PDGFR Alpha Antibodies > Olaratumab
Target-based classification of drugs > Protein kinases > Receptor tyrosine kinases (RTK) > PDGFR family > PDGFRA
New drug approvals in the USA [br08319.html] > New molecular entities and new therapeutic biological products
New drug approvals in Europe [br08329.html] > European public assessment reports (EPAR) authorised medicine
New drug approvals in the USA, Europe and Japan [br08328.html] > Approval dates by FDA, EMA and PMDA

Comment
Treatment of soft tissue sarcoma
ATC code: L01FX10

Cross-references
CAS: 1024603-93-7
PubChem: 124490624
